Relations of Homo sapiens RASSF1 in PhosphoSitePlus, through Pathway Commons

RASSF1 has its phosphorylation controlled by ATM [PMID 10608806, 19962312, 22389451, 25218637, 25368379, 31175105]; ATR [PMID 19962312, 22389451, 25218637, 25368379]; AURKA [PMID 17563743, 18071316, 18514071, 19276349, 20655196, 21468893 and 1 more]; AURKB [PMID 17563743, 18071316, 18514071, 19276349, 20655196, 21468893 and 1 more]; CDK4 [PMID 17563743, 18071316, 18514071, 19276349, 20655196, 21468893 and 1 more]; CHEK1 [PMID 24197116]; GSK3B [PMID 20069457]; PRKACA [PMID 17563743, 18071316, 18514071, 19276349, 20655196, 21468893 and 1 more]; PRKCA [PMID 17563743, 18071316, 18514071, 19276349, 20655196, 21468893 and 1 more].